Diethylthiophosphoric acid + H2O <=> Diethylphosphoric acid + Hydrogen sulfide
KEGG reaction R05486

Equation
Diethylthiophosphoric acid + H2O <=> Diethylphosphoric acid + Hydrogen sulfide

Compounds
H2O (C00001, H2O)
Hydrogen sulfide (C00283, H2S)
Diethylthiophosphoric acid (C06607, C4H11O3PS)
Diethylphosphoric acid (C06608, C4H11O4P)

Substrate-product pairs
Diethylthiophosphoric acid / Diethylphosphoric acid (RC02004)

Pathways
Aminobenzoate degradation (map00627)
